Schematic illustration of the proposed mechanism for the proliferation and migration of vascular smooth muscle cells (VSMCs)
MicroRNA‐92a promotes vascular smooth muscle cell proliferation and migration through the ROCK/MLCK signalling pathway. Jingyu Wang, et al. J Cell Mol Med. 2019 May;23(5):3696-3710. PMC6484312, F8

Schematic illustration of the proposed mechanism for the proliferation and migration of vascular smooth muscle cells (VSMCs). PDGF‐BB promotes the proliferation and migration of VSMCs through ROCK/STAT3 or MLCK/STAT3 up‐regulated microRNA‐92a (miR‐92a) which targets KLF4
